Organism: Homo sapiens
Assembly: Heteropentamer

Components:
- CACNG1 (Voltage-dependent calcium channel gamma-1 subunit, UniProt Q06432), 1 copy
- CACNB2 (Voltage-dependent L-type calcium channel subunit beta-2, UniProt Q08289), 1 copy
- CACNA1S (Voltage-dependent L-type calcium channel subunit alpha-1S, UniProt Q13698), 1 copy
- CACNA2D2 processed chain (Voltage-dependent calcium channel subunit alpha-2/delta-2, UniProt Q9NY47-PRO_0000304637), 1 copy
- CACNA2D2 processed chain (Voltage-dependent calcium channel subunit alpha-2/delta-2, UniProt Q9NY47-PRO_0000304639), 1 copy

Disease: Malignant hyperthermia (MH) is a pharmacogenetic disorder of skeletal muscle that presents as a hypermetabolic response to potent volatile anesthetic gases such as halothane, sevoflurane, desflurane and the depolarizing muscle relaxant succinylcholine, and rarely in humans, to stresses such as vigorous exercise and heat. The classic signs of MH include marked hyperthermia, tachycardia, tachypnea, increased carbon dioxide production, increased oxygen consumption, acidosis, muscle rigidity and rhabdomyolysis, all of which are related to a hypermetabolic response. In humans, the syndrome is inherited in autosomal dominant pattern [Orphanet:423].; Hypokalemic periodic paralysis (hypoPP) is characterised by episodes of muscle paralysis lasting from a few to 24-48 hours and associated with a fall in blood potassium levels. Prevalence is estimated at around 1 in 100,000. The paralysis most often affects the four limbs, thus resulting in tetraplegia. Principle triggering factors include meals rich in carbohydrates and rest after exercise. Around 70% of cases are associated with mutations in the muscle calcium channel gene CACNA1S [MONDO:0008223].
Rhea reactions: RHEA:29671
Evidence: biological system reconstruction evidence based on orthology evidence used in manual assertion (ECO:0005544)
References: PMID 15111104, PMID 16382099, PMID 27273705, PMID 26680202

Complex: Cav1.1 voltage-gated calcium channel complex, CACNA2D2-CACNB2-CACNG1 variant
Complex Portal accession: CPX-8741
Also called: Cav1.1 L‐type channel complex; Skeletal muscle dihydropyridin receptor complex; Skeletal muscle VGCC complex

Voltage‐gated calcium channel which reacts to membrane depolarization by opening to allow Ca2+ to move down an electrochemical gradient. The L-type, high voltage-activated Cav1.1 channel is responsible for the excitation-contraction coupling that causes contraction of skeletal muscles in response to changes in membrane potential, relaying an excitatory depolarization in the T-tubular membrane to the calcium release channel in the sarcoplasmic membrane.. The action potential-induced conformational changes of the complex activates the type 1 ryanodine receptor ( [RyR1: CPX-3135, RyR3: CPX-3162]), which releases Ca2+ from the sarcoplasmic reticulum, triggering muscle contraction.

Properties: The transmembrane regions of the alpha1 subunits all share the canonical voltage-gated ion channel fold, consisting of four homologous repeats, each containing six transmembrane helices (S1-S6), are interwoven in a domain-swapped manner. The four sets of S5 and S6 segments enclose the central pore domain, which is responsible for the selective Ca2+ permeation. The S1-S4 segments in each repeat constitute the voltage sensing domains that undergo conformational shifts in response to membrane potential changes, transmitting the electric signals to pore gating. Beta subunits bind via their guanylate kinase domain to the alpha1 subunit, increasing folding of the channels and protecting the channels from endoplasmic reticulum (ER)‐associated proteasomal degradation. The alpha2delta subunit produces an additional increase in current density

Gene Ontology: L-type voltage-gated calcium channel complex (GO:1990454); positive regulation of muscle contraction (GO:0045933); calcium ion transmembrane transport (GO:0070588); voltage-gated calcium channel activity (GO:0005245); calcium ion binding (GO:0005509); T-tubule (GO:0030315)